Reaction: H2O2 + o-Toluidine <-> 2 H2O + Oxidized donor (SABIO-RK)
MetaNetX Reaction: MNXR133219

Armoracia rusticana: peroxidase (EC 1.11.1.7), PRXC1B (P15232), PRXC1C (P15233). Source: Kinetic characterization of phenol and aniline derivates as substrates of peroxidase (PMID 15493874).
  - o-Toluidine + H2O2 => H2O + Oxidized donor; pH 7; concentration(unknown compound) 1e-10 to 1e-09 M, rate const. 2170 ± 121 s^-1, Km(o-Toluidine) 0.0026 ± 0.0003 M, rate const. 1.1e+05 ± 9e+04 M^-1 s^-1, rate const. 1.7e+07 ± 1.4e+06 M^-1 s^-1, rate const. 310 ± 40 s^-1, Km(H2O2) 1.6e-05 ± 2e-06 M, kcat 270 ± 20 s^-1